EC 1.3.8.10: cyclohex-1-ene-1-carbonyl-CoA dehydrogenase (BRENDA)
Reaction: cyclohex-1-ene-1-carbonyl-CoA + electron-transfer flavoprotein = cyclohex-1,5-diene-1-carbonyl-CoA + reduced electron-transfer flavoprotein
Class: Oxidoreductases > Acting on the CH-CH group of donors > With a flavin as acceptor
Synonyms: Ch1CoA dehydrogenase, cyclohex-1-ene-1-carboxyl-CoA dehydrogenase, cyclohexanecarboxyl-CoA dehydrogenase, Gmet_3306
BRENDA pathways: benzoyl-CoA degradation
KEGG pathways: Benzoate degradation; Microbial metabolism in diverse environments
MetaCyc pathways: benzoate fermentation (to acetate and cyclohexane carboxylate); benzoyl-CoA degradation III (anaerobic); crotonate fermentation (to acetate and cyclohexane carboxylate)

Protein in Syntrophus aciditrophicus: studied in [Kung 2013]
Substrates and products in Syntrophus aciditrophicus: cyclohex-1,5-diene-1-carbonyl-CoA + Ti(III) citrate <=> cyclohex-1-ene-1-carbonyl-CoA + oxidized Ti(III) citrate (Ti(III) citrate (5mM) in the presence of methyl viologen (1 mM) serves as the electron donor) [Kung 2013]; cyclohex-1-ene-1-carbonyl-CoA + ferricenium hexafluorophosphate <=> cyclohex-1,5-diene-1-carbonyl-CoA + ferrocenium hexafluorophosphate [Kung 2013]; cyclohexa-1,5-diene-1-carbonyl-CoA + ferricenium hexafluorophosphate => benzoyl-CoA + ferrocenium hexafluorophosphate [Kung 2013]; no activity with ChCoA, 6-hydroxycyclohex-1-en-1-carboxyl-CoA, butyryl-CoA, glutaryl-CoA, succinyl-CoA, or cyclohexane carboxylate [Kung 2013]
Cofactors in Syntrophus aciditrophicus: FAD [Kung 2013]
KM in Syntrophus aciditrophicus: 0.005 mM for cyclohex-1-ene-1-carbonyl-CoA (Km less than 0.005 mM, at pH 7.0 and 30°C) [Kung 2013]; 0.019 mM for cyclohex-1,5-diene-1-carbonyl-CoA (at pH 7.0 and 30°C) [Kung 2013]
Specific activity in Syntrophus aciditrophicus: 2.1 µmol/min/mg (using (E)-2-cyclohex-1,5-diene-1-carbonyl-CoA as substrate, at pH 7.0 and 30°C) [Kung 2013]; 9.5 µmol/min/mg (using cyclohex-1-ene-1-carbonyl-CoA as substrate, at pH 7.0 and 30°C) [Kung 2013]
Subunits in Syntrophus aciditrophicus: homotetramer (4 * 40000-45000, SDS-PAGE) [Kung 2013]
Molecular weight in Syntrophus aciditrophicus: 150000 Da (gel filtration) [Kung 2013]
Cloning in Syntrophus aciditrophicus: expressed in Escherichia coli BL 21 Star(DE3) OneShot cells [Kung 2013]
Purification in Syntrophus aciditrophicus: Ni-chelating affinity column chromatography [Kung 2013]
Names used in Syntrophus aciditrophicus: Ch1CoA dehydrogenase [Kung 2013]; cyclohex-1-ene-1-carboxyl-CoA dehydrogenase [Kung 2013]; cyclohexanecarboxyl-CoA dehydrogenase [Kung 2013]

Protein in Geobacter metallireducens: Gmet_3306 (Q39QF5) [Kung 2014]
Substrates and products in Geobacter metallireducens: cyclohex-1,5-diene-1-carbonyl-CoA + ferricenium hexafluorophosphate -> benzoyl-CoA + ferrocenium hexafluorophosphate [Kung 2014]; cyclohex-1-ene-1-carbonyl-CoA + ferricenium hexafluorophosphate -> cyclohex-1,5-diene-1-carbonyl-CoA + ferrocenium hexafluorophosphate [Kung 2014]; no substrates: cyclohexanoyl-CoA, cyclohex-2-ene-1-carboxyl-CoA, cyclohex-3-ene-1-carboxyl-CoA, butanoyl-CoA, nor crotonyl-CoA [Kung 2014]
KM in Geobacter metallireducens: 0.031 mM for cyclohex-1-ene-1-carbonyl-CoA (pH 6.8, 30°C) [Kung 2014]; 0.085 mM for cyclohex-1,5-diene-1-carbonyl-CoA (pH 6.8, 30°C) [Kung 2014]
Specific activity in Geobacter metallireducens: 1 µmol/min/mg (substrate cyclohex-1,5-diene-1-carbonyl-CoA, pH 6.8, 30°C) [Kung 2014]; 2.3 µmol/min/mg (substrate cyclohex-1-ene-1-carbonyl-CoA, pH 6.8, 30°C) [Kung 2014]
Function in Geobacter metallireducens: physiological function (Geobacter metallireducens grows exponentially with cyclohexane carboxylic acid as the sole carbon source and nitrate as a terminal electron acceptor. Cyclohexane carboxylic acid degradation involves its activation by a succinyl-CoA-dependent CoA transferase followed by the oxidation to cyclohexadienoyl-CoA by cyclohexanoyl-CoA- and cyclohex-1-ene-1-carboxyl-CoA dehydrogenase activities) [Kung 2014]
Subunits in Geobacter metallireducens: x * 40900,SDS-PAGE, recombinant protein with His-tag [Kung 2014]
Names used in Geobacter metallireducens: Gmet_3306 [Kung 2014]

Protein in Syntrophus aciditrophicus SB: studied in [Kung 2013]
Substrates and products in Syntrophus aciditrophicus SB: cyclohex-1,5-diene-1-carbonyl-CoA + Ti(III) citrate <=> cyclohex-1-ene-1-carbonyl-CoA + oxidized Ti(III) citrate (Ti(III) citrate (5mM) in the presence of methyl viologen (1 mM) serves as the electron donor) [Kung 2013]; cyclohex-1-ene-1-carbonyl-CoA + ferricenium hexafluorophosphate <=> cyclohex-1,5-diene-1-carbonyl-CoA + ferrocenium hexafluorophosphate [Kung 2013]; cyclohexa-1,5-diene-1-carbonyl-CoA + ferricenium hexafluorophosphate => benzoyl-CoA + ferrocenium hexafluorophosphate [Kung 2013]; no activity with ChCoA, 6-hydroxycyclohex-1-en-1-carboxyl-CoA, butyryl-CoA, glutaryl-CoA, succinyl-CoA, or cyclohexane carboxylate [Kung 2013]

Protein in Geobacter metallireducens DSM 7210: Gmet_3306 (Q39QF5) [Kung 2014]
Substrates and products in Geobacter metallireducens DSM 7210: cyclohex-1,5-diene-1-carbonyl-CoA + ferricenium hexafluorophosphate -> benzoyl-CoA + ferrocenium hexafluorophosphate [Kung 2014]; cyclohex-1-ene-1-carbonyl-CoA + ferricenium hexafluorophosphate -> cyclohex-1,5-diene-1-carbonyl-CoA + ferrocenium hexafluorophosphate [Kung 2014]; no substrates: cyclohexanoyl-CoA, cyclohex-2-ene-1-carboxyl-CoA, cyclohex-3-ene-1-carboxyl-CoA, butanoyl-CoA, nor crotonyl-CoA [Kung 2014]

References:
[Kung 2013] Kung, J.; Seifert, J.; von Bergen, M.; Bolla, M. Cyclohexanecarboxyl-coenzyme a (CoA) and cyclohex-1-ene-1-carboxyl-CoA dehydrogenases, two enzymes involved in the fermentation of benzoate and crotonate in Syntrophus aciditrophicus (2013), J. Bacteriol., 195, 3193-3200.
[Kung 2014] Kung, J.W.; Meier, A.K.; Mergelsberg, M.; Boll, M. Enzymes involved in a novel anaerobic cyclohexane carboxylic acid degradation pathway (2014), J. Bacteriol., 196, 3667-3674 .